Pathway: phospholipid metabolism
Organism: Solibacter usitatus (strain Ellin6076)

Class: Lipid metabolism

Member: Phosphate acyltransferase, gene plsX (Acid_6758), UniProt Q01RP2, EC 2.3.1.274
  a fatty acyl-[ACP] + phosphate = an acyl phosphate + holo-[ACP] [RHEA:42292]
  Location: Cytoplasm
  Function: Catalyzes the reversible formation of acyl-phosphate (acyl-PO(4)) from acyl-[acyl-carrier-protein] (acyl-ACP). This enzyme utilizes acyl-ACP as fatty acyl donor, but not acyl-CoA.
  Evidence for the pathway: by sequence model
